Data on one enzyme class from the literature (BRENDA)

Natural substrates and products:
- 2-methyl-1-pyrroline + NADPH + H+ -> (R)-2-methylpyrrolidine + (S)-2-methylpyrrolidine + NADP+ (product: the enzyme produces 27.5 mM (S)-2-methylpyrrolidine (92.3% e.e.) from 30 mM 2-methyl-1-pyrroline at 92.3% conversion in the presence of 2% (w/v) L-glucose after 72 h incubation); Streptomyces sp., Streptomyces sp. 3546 [Mitsukura 2010]
- 2-methyl-1-pyrroline + NADPH + H+ -> (R)-2-methylpyrrolidine + (S)-2-methylpyrrolidine + NADP+ (product: the enzyme produces 91 mM (R)-2-methylpyrrolidine with 99.2% e.e. and 27.5 mM (S)-2-methylpyrrolidine (92.3% e.e.) from 100 mM 2-methyl-1-pyrroline at 9192% conversion in the presence of 2% (w/v) L-glucose, respectively, after 84 h incubation); Streptomyces sp., Streptomyces sp. 3546 [Mitsukura 2010]
- 2-methyl-1-pyrroline + NADPH + H+ -> (R)-2-methylpyrrolidine + NADP+; Streptomyces sp. GF3587 [Hussain 2015]
- 2-methyl-1-pyrroline + NADPH + H+ <=> (R)-2-methylpyrrolidine + NADP+; Streptomyces sp. [Mitsukura 2011]

Substrates and products:
- analysis of the enzyme substrate specificity, overview. Enzyme (R)-IRED catalyzes the reduction of pyrrolines containing both aliphatic and aromatic substituents at C-2. When a para-methoxy substituent is introduced on the benzene ring, conversion falls to 20% but the reaction proceeds with excellent selectivity to give (S)-2c in over 98% enantiomeric excess; Streptomyces sp. GF3587 [Hussain 2015]
- no activity with DELTA1-pyrroline-2-carboxylate, methyl-DELTA1-pyrroline-2-carboxylate, dihydrofolate, DELTA1-piperidine-2-carboxylate, 1-methyl-3,4-dihydroisoquinoline, 1-methyl-6,7-dimethoxy-3,4-dihydroisoquinoline, N-benzylidenebenzylamine, (E)-N-(1-phenylethylidene)benzeneamine ketone, 4-hydroxy-2-butanone, ethyl-3-oxobutanoate, ethyl 4-chloro-3-oxobutanoate, 3-2,2,6-trimethyl-2-cyclohexen-1,4-dione, 2-methylfuran, 2-methylimidazole, 2-methylthiazole, 2-methylpyrimidine, 2-methylpyrazine, 1,4,5,6-tetrahydropyrimidine; Streptomyces sp. [Mitsukura 2011]
- the purified recombinant enzyme PlRIR exhibits relatively high catalytic efficiency towards 2,3,3-trimethylindolenine. A panel of 3H-indoles and 3H-indole iodides are reduced by PlRIR to yield the corresponding products with high enantioselectivity of 66-98% enantiomeric excess. In addition, enzyme PlRIR also possesses good activities toward other types of imines such as pyrroline, tetrahydropyridine, and dihydroisoquinoline, indicating a reasonably broad substrate acceptance; Paenibacillus lactis [Li 2016]
- 1,1,2,3-tetramethyl-1H-benzo[e]indol-3-ium iodide + NADPH + H+ -> (-)-1,1,2,3-tetramethyl-2,3-dihydro-1H-benzo[e]indole + NADP+ + hydrogen iodide; Paenibacillus lactis [Li 2016]
- 1,2,3,3,5-pentamethyl-3H-indol-1-ium iodide + NADPH + H+ -> (2S)-1,2,3,3,5-pentamethyl-2,3-dihydro-1H-indole + NADP+ + hydrogen iodide; Paenibacillus lactis [Li 2016]
- 1,2,3,3-tetramethyl-3H-indol-1-ium iodide + NADPH + H+ -> (2S)-1,2,3,3-tetramethyl-2,3-dihydro-1H-indole + NADP+ + hydrogen iodide; Paenibacillus lactis [Li 2016]
- 1,2-dimethyl-3,4-dihydroisoquinolin-2-ium + NADPH + H+ -> (1R)-1,2-dimethyl-1,2,3,4-tetrahydroisoquinoline + NADP+; Streptomyces sp. GF3587 [Hussain 2015]
- 1-ethyl-2,3,3-trimethyl-3H-indol-1-ium iodide + NADPH + H+ -> (2S)-1-ethyl-2,3,3-trimethyl-2,3-dihydro-1H-indole + NADP+ + hydrogen iodide; Paenibacillus lactis [Li 2016]
- 1-methyl-3,4-dihydroisoquinoline + NADPH + H+ -> (1R)-1-methyl-1,2,3,4-tetrahydroisoquinoline + NADP+ (over 98% enantiomeric excess); Streptomyces sp. GF3587 [Hussain 2015]
- 1-methyl-3,4-dihydroisoquinoline + NADPH + H+ -> (1S)-1-methyl-1,2,3,4-tetrahydroisoquinoline + NADP+; Paenibacillus lactis [Li 2016]
- 2,3,3,5-tetramethyl-3H-indole + NADPH + H+ -> (2R)-2,3,3,5-tetramethyl-2,3-dihydro-1H-indole + NADP+; Paenibacillus lactis [Li 2016]
- 2,3,3-trimethyl-1-propyl-3H-indol-1-ium iodide + NADPH + H+ -> (2S)-2,3,3-trimethyl-1-propyl-2,3-dihydro-1H-indole + NADP+ + hydrogen iodide; Paenibacillus lactis [Li 2016]
- 2,3,3-trimethyl-3H-indole + NADPH + H+ -> (2R)-2,3,3-trimethyl-2,3-dihydro-1H-indole + NADP+; Paenibacillus lactis [Li 2016]
- 2,3,3-trimethyl-5-(trifluoromethyl)-3H-indole + NADH + H+ -> (2R)-2,3,3-trimethyl-5-(trifluoromethyl)-2,3-dihydro-1H-indole + NADP+; Paenibacillus lactis [Li 2016]
- 2,3,3-trimethyl-5-nitro-3H-indole + NADPH + H+ -> (2R)-2,3,3-trimethyl-5-nitro-2,3-dihydro-1H-indole + NADP+; Paenibacillus lactis [Li 2016]
- 2,3,3-trimethylindolenine + NADPH + H+ -> (R)-2,3,3-trimethylindoline + NADP+ (conversion rate of over 81% and enantiomeric excess of also over 96% for the (R)-isomer); Paenibacillus lactis [Li 2016]
- 2-cyclohexyl-1-pyrroline + NADPH + H+ -> (2S)-2-cyclohexylpyrrolidine + NADP+ (significant reduction in enantioselectivity is observed with this bulkier substituent compared to 2-methyl-1-pyrroline); Streptomyces sp. GF3587 [Hussain 2015]
- 2-methyl-1-pyrroline + NADPH + H+ -> (R)-2-methylpyrrolidine + NADP+; Paenibacillus lactis [Li 2016]
- 2-methyl-1-pyrroline + NADPH + H+ -> (R)-2-methylpyrrolidine + NADP+ (enantioselective reaction, the enzyme produces only the (R)-isomer, conversion rate of over 98% and enantiomeric excess of also over 98%); Streptomyces sp. GF3587 [Hussain 2015]
- 2-methyl-1-pyrroline + NADPH + H+ <=> (R)-2-methylpyrrolidine + NADP+ (the enzyme is very specific for 2-methyl-1-pyrroline as substrate. The purified enzyme catalyzes the formation of (R)-2-methylpyrrolidine with 99% enantiomeric excess. The enzyme shows also oxidation activity for (R)-2-methyl-1-pyrroline under alkaline pH (10-11.5) conditions. No activity with (S)-2-methylpyrrolidine. No activity with NADH); Streptomyces sp. [Mitsukura 2011]
- 2-methyl-3,4-dihydroisoquinolin-2-ium + NADPH + H+ -> 2-methyl-1,2,3,4-tetrahydroisoquinoline + NADP+; Streptomyces sp. GF3587 [Hussain 2015]
- 2-phenyl-1-pyrroline + NADPH + H+ -> (2S)-2-phenylpyrrolidine + NADP+; Streptomyces sp. GF3587 [Hussain 2015]
- 2-phenyl-1-pyrroline + NADPH + H+ -> (2S)-2-phenylpyrrolidine + NADP+ (significant reduction in enantioselectivity is observed with this bulkier substituent compared to 2-methyl-1-pyrroline); Streptomyces sp. GF3587 [Hussain 2015]
- 3,4-dihydroisoquinoline + NADPH + H+ -> 1,2,3,4-tetrahydroisoquinoline + NADP+; Streptomyces sp. GF3587 [Hussain 2015]
- 4,6-difluoro-2,3,3-trimethyl-3H-indole + NADPH + H+ -> (2R)-4,6-difluoro-2,3,3-trimethyl-2,3-dihydro-1H-indole + NADP+; Paenibacillus lactis [Li 2016]
- 5-(4-fluorophenyl)-3,4-dihydro-2H-pyrrole + NADPH + H+ -> (2S)-2-(4-fluorophenyl)pyrrolidine + NADP+; Streptomyces sp. GF3587 [Hussain 2015]
- 5-(4-methoxyphenyl)-3,4-dihydro-2H-pyrrole + NADPH + H+ -> (2S)-2-(4-methoxyphenyl)pyrrolidine + NADP+; Streptomyces sp. GF3587 [Hussain 2015]
- 5-bromo-2,3,3-trimethyl-3H-indole + NADPH + H+ -> (2R)-5-bromo-2,3,3-trimethyl-2,3-dihydro-1H-indole + NADP+; Paenibacillus lactis [Li 2016]
- 5-chloro-2,3,3-trimethyl-3H-indole + NADPH + H+ -> (2R)-5-chloro-2,3,3-trimethyl-2,3-dihydro-1H-indole + NADP+; Paenibacillus lactis [Li 2016]
- 5-fluoro-1,2,3,3-tetramethyl-3H-indol-1-ium iodide + NADPH + H+ -> (2S)-5-fluoro-1,2,3,3-tetramethyl-2,3-dihydro-1H-indole + NADP+ + hydrogen iodide; Paenibacillus lactis [Li 2016]
- 5-fluoro-2,3,3-trimethyl-3H-indole + NADPH + H+ -> (2S)-2-phenylpyrrolidine + NADP+; Paenibacillus lactis [Li 2016]
- 5-methoxy-2,3,3-trimethyl-3H-indole + NADPH + H+ -> (2R)-5-methoxy-2,3,3-trimethyl-2,3-dihydro-1H-indole + NADP+; Paenibacillus lactis [Li 2016]
- 5-methyl-3,4-dihydro-2H-pyrrole + NADPH + H+ -> (2R)-2-methylpyrrolidine + NADP+; Streptomyces sp. GF3587 [Hussain 2015]
- 6-(2-methoxyphenyl)-2,3,4,5-tetrahydropyridine + NADPH + H+ -> (2S)-2-(2-methoxyphenyl)piperidine + NADP+; Streptomyces sp. GF3587 [Hussain 2015]
- 6-(3-methoxyphenyl)-2,3,4,5-tetrahydropyridine + NADPH + H+ -> (2S)-2-(3-methoxyphenyl)piperidine + NADP+; Streptomyces sp. GF3587 [Hussain 2015]
- 6-(4-fluorophenyl)-2,3,4,5-tetrahydropyridine + NADPH + H+ -> (2S)-2-(4-fluorophenyl)piperidine + NADP+; Streptomyces sp. GF3587 [Hussain 2015]
- 6-(4-methoxyphenyl)-2,3,4,5-tetrahydropyridine + NADPH + H+ -> (2S)-2-(4-methoxyphenyl)piperidine + NADP+; Streptomyces sp. GF3587 [Hussain 2015]
- 6-(4-methylphenyl)-2,3,4,5-tetrahydropyridine + NADPH + H+ -> (2S)-2-(4-methylphenyl)piperidine + NADP+; Streptomyces sp. GF3587 [Hussain 2015]
- 6-(naphthalen-2-yl)-2,3,4,5-tetrahydropyridine + NADPH + H+ -> (-)-2-(naphthalen-2-yl)piperidine + NADP+; Streptomyces sp. GF3587 [Hussain 2015]
- 6-(prop-1-en-2-yl)-2,3,4,5-tetrahydropyridine + NADPH + H+ -> (2S)-2-(prop-1-en-2-yl)piperidine + NADP+; Streptomyces sp. GF3587 [Hussain 2015]
- 6-(propan-2-yl)-2,3,4,5-tetrahydropyridine + NADPH + H+ -> (2S)-2-(propan-2-yl)piperidine + NADP+; Streptomyces sp. GF3587 [Hussain 2015]
- 6-(thiophen-2-yl)-2,3,4,5-tetrahydropyridine + NADPH + H+ -> (-)-2-(thiophen-2-yl)piperidine + NADP+; Streptomyces sp. GF3587 [Hussain 2015]
- 6-benzyl-2,3,4,5-tetrahydropyridine + NADPH + H+ -> (2S)-2-benzylpiperidine + NADP+; Streptomyces sp. GF3587 [Hussain 2015]
- 6-cyclohexyl-2,3,4,5-tetrahydropyridine + NADPH + H+ -> (-)-2-cyclohexylpiperidine + NADP+; Streptomyces sp. GF3587 [Hussain 2015]
- 6-methyl-2,3,4,5-tetrahydropyridine + NADPH + H+ -> (2R)-2-methylpiperidine + NADP+; Streptomyces sp. GF3587 [Hussain 2015]
- 6-methyl-2,3,4,5-tetrahydropyridine + NADPH + H+ -> (2S)-2-methylpiperidine + NADP+; Paenibacillus lactis [Li 2016]
- 6-phenyl-2,3,4,5-tetrahydropyridine + NADPH + H+ -> (2S)-2-phenylpiperidine + NADP+; Streptomyces sp. GF3587 [Hussain 2015]
- 6-propyl-2,3,4,5-tetrahydropyridine + NADPH + H+ -> (2R)-2-propylpiperidine + NADP+; Streptomyces sp. GF3587 [Hussain 2015]

Cofactors:
- NADPH; Streptomyces sp. GF3587, Paenibacillus lactis [Hussain 2015, Li 2016]
- NADPH (NADPH-dependent enzyme. No activity with NADH); Streptomyces sp. [Mitsukura 2011]

Activators (+):
- not activated by glycerol, sorbitol, or 2-propanal; Streptomyces sp. [Mitsukura 2010]
- L-Glucose (130% activity in the presence of 2% (w/v) L-glucose); Streptomyces sp. [Mitsukura 2010]

Inhibitors (-):
- no inhibition: EDTA, Tiron, CaCl2, CdCl2, CoCl2, FeCl3, LiOH, MgCl2, NiCl2, ZnSO4, semicarbazide, diethylamine cysteamine, 3-(aminomethyl)pyridine, iodoacetate, (R)-(+)-cycloserine, diethyldithiocarbamiate, N-ethylmaleimide; Streptomyces sp. [Mitsukura 2011]
- 1,10-phenanthroline (1 mM, 78% inhibition); Streptomyces sp. [Mitsukura 2011]
- 2,2'-bipyridyl (1 mM, 75% inhibition); Streptomyces sp. [Mitsukura 2011]
- 4-chloromercuribenzoate (0.1 mM, 97% inhibition); Streptomyces sp. [Mitsukura 2011]
- 8-hydroxyquinoline (1 mM, 94% inhibition); Streptomyces sp. [Mitsukura 2011]
- AgNO3 (1 mM, 97% inhibition); Streptomyces sp. [Mitsukura 2011]
- CuCl2 (1 mM, 41% inhibition); Streptomyces sp. [Mitsukura 2011]
- Cuprizone (0.1 mM, 87% inhibition); Streptomyces sp. [Mitsukura 2011]
- HgCl2 (1 mM, 75% inhibition); Streptomyces sp. [Mitsukura 2011]
- PMSF (0.1 mM, 93% inhibition); Streptomyces sp. [Mitsukura 2011]

KM:
- 0.0037 mM for NADPH (30°C, pH 7.0); Streptomyces sp. [Mitsukura 2011]
- 0.155 mM for 1-methyl-3,4-dihydroisoquinoline (recombinant enzyme, pH and temperature not specified in the publication); Streptomyces sp. GF3587 [Hussain 2015]
- 0.244 mM for 6-(thiophen-2-yl)-2,3,4,5-tetrahydropyridine (recombinant enzyme, pH and temperature not specified in the publication); Streptomyces sp. GF3587 [Hussain 2015]
- 0.317 mM for 3,4-dihydroisoquinoline (recombinant enzyme, pH and temperature not specified in the publication); Streptomyces sp. GF3587 [Hussain 2015]
- 0.371 mM for 6-methyl-2,3,4,5-tetrahydropyridine (recombinant enzyme, pH and temperature not specified in the publication); Streptomyces sp. GF3587 [Hussain 2015]
- 0.481 mM for 2-methyl-3,4-dihydroisoquinolin-2-ium (recombinant enzyme, pH and temperature not specified in the publication); Streptomyces sp. GF3587 [Hussain 2015]
- 0.804 mM for 6-propyl-2,3,4,5-tetrahydropyridine (recombinant enzyme, pH and temperature not specified in the publication); Streptomyces sp. GF3587 [Hussain 2015]
- 1.05 mM for 6-(4-methoxyphenyl)-2,3,4,5-tetrahydropyridine (recombinant enzyme, pH and temperature not specified in the publication); Streptomyces sp. GF3587 [Hussain 2015]
- 1.55 mM for 6-cyclohexyl-2,3,4,5-tetrahydropyridine (recombinant enzyme, pH and temperature not specified in the publication); Streptomyces sp. GF3587 [Hussain 2015]
- 1.77 mM for 6-(prop-1-en-2-yl)-2,3,4,5-tetrahydropyridine (recombinant enzyme, pH and temperature not specified in the publication); Streptomyces sp. GF3587 [Hussain 2015]
- 1.88 mM for 2-methyl-1-pyrroline (recombinant enzyme, pH and temperature not specified in the publication); Streptomyces sp. GF3587 [Hussain 2015]
- 3.52 mM for 2-methyl-1-pyrroline (30°C, pH 7.0); Streptomyces sp. [Mitsukura 2011]
- 5.22 mM for 6-phenyl-2,3,4,5-tetrahydropyridine (recombinant enzyme, pH and temperature not specified in the publication); Streptomyces sp. GF3587 [Hussain 2015]

kcat:
- 0.0215 s-1 for 6-cyclohexyl-2,3,4,5-tetrahydropyridine (recombinant enzyme, pH and temperature not specified in the publication); Streptomyces sp. GF3587 [Hussain 2015]
- 0.141 s-1 for 3,4-dihydroisoquinoline (recombinant enzyme, pH and temperature not specified in the publication); Streptomyces sp. GF3587 [Hussain 2015]
- 0.189 s-1 for 1-methyl-3,4-dihydroisoquinoline (recombinant enzyme, pH and temperature not specified in the publication); Streptomyces sp. GF3587 [Hussain 2015]
- 0.263 s-1 for 6-(4-methoxyphenyl)-2,3,4,5-tetrahydropyridine (recombinant enzyme, pH and temperature not specified in the publication); Streptomyces sp. GF3587 [Hussain 2015]
- 0.351 s-1 for 2-methyl-1-pyrroline (recombinant enzyme, pH and temperature not specified in the publication); Streptomyces sp. GF3587 [Hussain 2015]
- 0.643 s-1 for 6-(thiophen-2-yl)-2,3,4,5-tetrahydropyridine (recombinant enzyme, pH and temperature not specified in the publication); Streptomyces sp. GF3587 [Hussain 2015]
- 1.057 s-1 for 2-methyl-3,4-dihydroisoquinolin-2-ium (recombinant enzyme, pH and temperature not specified in the publication); Streptomyces sp. GF3587 [Hussain 2015]
- 2.35 s-1 for 6-(prop-1-en-2-yl)-2,3,4,5-tetrahydropyridine (recombinant enzyme, pH and temperature not specified in the publication); Streptomyces sp. GF3587 [Hussain 2015]
- 3.64 s-1 for 6-phenyl-2,3,4,5-tetrahydropyridine (recombinant enzyme, pH and temperature not specified in the publication); Streptomyces sp. GF3587 [Hussain 2015]
- 4.21 s-1 for 6-methyl-2,3,4,5-tetrahydropyridine (recombinant enzyme, pH and temperature not specified in the publication); Streptomyces sp. GF3587 [Hussain 2015]
- 4.63 s-1 for 6-propyl-2,3,4,5-tetrahydropyridine (recombinant enzyme, pH and temperature not specified in the publication); Streptomyces sp. GF3587 [Hussain 2015]

kcat/KM:
- 0.0139 mM-1 s-1 for 6-cyclohexyl-2,3,4,5-tetrahydropyridine (recombinant enzyme, pH and temperature not specified in the publication); Streptomyces sp. GF3587 [Hussain 2015]
- 0.187 mM-1 s-1 for 2-methyl-1-pyrroline (recombinant enzyme, pH and temperature not specified in the publication); Streptomyces sp. GF3587 [Hussain 2015]
- 0.25 mM-1 s-1 for 6-(4-methoxyphenyl)-2,3,4,5-tetrahydropyridine (recombinant enzyme, pH and temperature not specified in the publication); Streptomyces sp. GF3587 [Hussain 2015]
- 0.447 mM-1 s-1 for 3,4-dihydroisoquinoline (recombinant enzyme, pH and temperature not specified in the publication); Streptomyces sp. GF3587 [Hussain 2015]
- 0.698 mM-1 s-1 for 6-phenyl-2,3,4,5-tetrahydropyridine (recombinant enzyme, pH and temperature not specified in the publication); Streptomyces sp. GF3587 [Hussain 2015]
- 1.22 mM-1 s-1 for 1-methyl-3,4-dihydroisoquinoline (recombinant enzyme, pH and temperature not specified in the publication); Streptomyces sp. GF3587 [Hussain 2015]
- 1.33 mM-1 s-1 for 6-(prop-1-en-2-yl)-2,3,4,5-tetrahydropyridine (recombinant enzyme, pH and temperature not specified in the publication); Streptomyces sp. GF3587 [Hussain 2015]
- 1.58 mM-1 s-1 for 2,3,3-trimethylindolenine (recombinant enzyme, pH 7.0, 30°C); Paenibacillus lactis [Li 2016]
- 11.4 mM-1 s-1 for 6-methyl-2,3,4,5-tetrahydropyridine (recombinant enzyme, pH and temperature not specified in the publication); Streptomyces sp. GF3587 [Hussain 2015]
- 2.195 mM-1 s-1 for 2-methyl-3,4-dihydroisoquinolin-2-ium (recombinant enzyme, pH and temperature not specified in the publication); Streptomyces sp. GF3587 [Hussain 2015]
- 2.64 mM-1 s-1 for 6-(thiophen-2-yl)-2,3,4,5-tetrahydropyridine (recombinant enzyme, pH and temperature not specified in the publication); Streptomyces sp. GF3587 [Hussain 2015]
- 5.76 mM-1 s-1 for 6-propyl-2,3,4,5-tetrahydropyridine (recombinant enzyme, pH and temperature not specified in the publication); Streptomyces sp. GF3587 [Hussain 2015]

Specific activity:
- 0.00032 µmol/min/mg (30°C, pH 7.0, oxidation of 2-methyl-1-pyrroline); Streptomyces sp. [Mitsukura 2011]
- 10.2 µmol/min/mg (30°C, pH 7.0, reduction of 2-methyl-1-pyrroline); Streptomyces sp. [Mitsukura 2011]

Function:
- construction of a homology model of the enzyme active site, based on the structure of a closely related (R)-IRED from Streptomyces kanamyceticus; Streptomyces sp. GF3587 [Hussain 2015]

Variants:
- creation of a recombinant whole-cell biocatalyst for the asymmetric reduction of prochiral imines by recombinant overexpression of the (R)-imine reductase from Streptomyces sp. GF3587 in Escherichia coli; Streptomyces sp. GF3587 [Hussain 2015]
- D172A (site-directed mutagenesis, the mutant shows reduced activity compared to the wild-type enzyme and also reduced enantioselectivity depending on the substrate, overview); Streptomyces sp. GF3587 [Hussain 2015]
- D172K (site-directed mutagenesis, the mutant shows reduced activity compared to the wild-type enzyme and also reduced enantioselectivity depending on the substrate, overview); Streptomyces sp. GF3587 [Hussain 2015]

Subunits:
- construction of a homology model of the enzyme active site, based on the structure of a closely related (R)-IRED from Streptomyces kanamyceticus; Streptomyces sp. GF3587 [Hussain 2015]
- homodimer (2 * 32000, SDS-PAGE); Streptomyces sp. [Mitsukura 2011]

Molecular weight:
- 32000 Da (2 * 32000, SDS-PAGE); Streptomyces sp. [Mitsukura 2011]
- 65000 Da (gel filtration); Streptomyces sp. [Mitsukura 2011]

pH optimum:
- 11 (oxidation of (R)-2-methylpyrrolidine); Streptomyces sp. [Mitsukura 2011]
- 6.5 (reduction of 2-methyl-1-pyrroline); Streptomyces sp. [Mitsukura 2011]
- 7 (assay at); Streptomyces sp., Paenibacillus lactis [Mitsukura 2011, Li 2016]

pH range:
- 10.2-11.7 (pH 6.2: about 60% of maximal activity, pH 8.7: about 60% of maximal activity, oxidation of (R)-2-methylpyrrolidine); Streptomyces sp. [Mitsukura 2011]
- 6.2-8.7 (pH 6.2: about 35% of maximal activity, pH 8.7: about 55% of maximal activity, reduction of 2-methyl-1-pyrroline); Streptomyces sp. [Mitsukura 2011]

Temperature optimum:
- 30 °C (assay at); Streptomyces sp., Paenibacillus lactis [Mitsukura 2011, Li 2016]
- 50 °C; Streptomyces sp. [Mitsukura 2011]

Thermal stability:
- 35 °C (stable below, 30 min); Streptomyces sp. [Mitsukura 2011]

Cloning:
- recombinant overexpression in Escherichia coli; Streptomyces sp. GF3587 [Hussain 2015]
- recombinant overexpression of N-terminally His-tagged enzyme in Escherichia coli strain BL21(DE3); Paenibacillus lactis [Li 2016]

Purification:
- recombinant N-terminally His-tagged enzyme from Escherichia coli strain BL21(DE3); Paenibacillus lactis [Li 2016]

Application:
- synthesis ((R)-imine reductase is a biocatalyst for the asymmetric reduction of cyclic imines); Streptomyces sp. GF3587 [Hussain 2015]

Enzyme: EC 1.5.1.48: 2-methyl-1-pyrroline reductase.
Synonyms: (R)-imine reductase
Protein:
- Streptomyces sp., Streptomyces sp. 3546, Paenibacillus lactis [Mitsukura 2011, Mitsukura 2010, Li 2016]
- M4ZRJ3; Streptomyces sp. GF3587 [Hussain 2015]
Names used:
- (R)-imine reductase; Streptomyces sp., Streptomyces sp. GF3587, Paenibacillus lactis [Mitsukura 2011, Hussain 2015, Li 2016]
- (R)-IRED; Streptomyces sp. GF3587 [Hussain 2015]
- PlRIR; Paenibacillus lactis [Li 2016]

References:
[Mitsukura 2011] Mitsukura, K.; Suzuki, M.; Shinoda, S.; Kuramoto, T.; Yoshida, T.; Nagasawa, T. Purification and characterization of a novel (R)-imine reductase from Streptomyces sp. GF3587 (2011), Biosci. Biotechnol. Biochem., 75, 1778-1782.
[Mitsukura 2010] Mitsukura, K.; Suzuki, M.; Tada, K.; Yoshida, T.; Nagasawa, T. Asymmetric synthesis of chiral cyclic amine from cyclic imine by bacterial whole-cell catalyst of enantioselective imine reductase (2010), Org. Biomol. Chem., 8, 4533-4535.
[Hussain 2015] Hussain, S.; Leipold, F.; Man, H.; Wells, E.; France, S.P.; Mulholland, K.R.; Grogan, G.; Turner, N.J. An (R)-imine reductase biocatalyst for the asymmetric reduction of cyclic imines (2015), ChemCatChem, 7, 579-583 .
[Li 2016] Li, H.; Zhang, G.; Li, L.; Ou, Y.; Wang, M.; Li, C.; Zheng, G.; Xu, J. A novel (R)-imine reductase from Paenibacillus lactis for asymmetric reduction of 3H-indoles (2016), ChemCatChem, 8, 724-727 .